Pathway figure: Loss of Cytokine-STAT5 Signaling in the CNS and Pituitary Gland Alters Energy Balance and Leads to Obesity
Paper: Loss of Cytokine-STAT5 Signaling in the CNS and Pituitary Gland Alters Energy Balance and Leads to Obesity. Ji-Yeon Lee, et al. PLoS One. 2008;3(2):e1639. PMC2237899, F11
Candidate Homo sapiens genes, from OCR of the figure and alias matching: STAT5B, STAT3, STAT5A, CSF2

Caption: While leptin preferentially signals through STAT3, GM-CSF utilizes STAT5. However, since the GM-CSF-null mice develop milder symptoms than the STAT5-mutant mice described in this study, we propose that some of the STAT5 signaling is induced by leptin or yet another unknown pathway.
